EC 1.1.1.195: cinnamyl-alcohol dehydrogenase (BRENDA) (part 4 of 7)

Protein in Helicobacter pylori: strains 1061, 26695, and G27, gene CAD [Mee 2005]; D0ITF8 (putative) [Seo 2012]
Natural substrates and products in Helicobacter pylori: cinnamyl alcohol + NADP+ <=> cinnamyl aldehyde + NADPH [Mee 2005]
Substrates and products in Helicobacter pylori: benzaldehyde + NADP+ -> benzoic acid + NADPH (the enzyme also shows dismutase activity) [Mee 2005]; benzyl alcohol + NADP+ <=> benzaldehyde + NADPH [Mee 2005]; butanol + NADP+ <=> butyraldehyde + NADPH [Mee 2005]; coniferyl alcohol + NADP+ <=> coniferyl aldehyde + NADPH + H+ [Mee 2005]; ethanol + NADP+ <=> acetaldehyde + NADPH + H+ [Mee 2005]; propanol + NADP+ <=> propionaldehyde + NADPH [Mee 2005]
Cofactors in Helicobacter pylori: NADP+ [Mee 2005]; NADPH [Mee 2005]
Inhibitors (-) in Helicobacter pylori: benzyl alcohol (competitive mechanism, substrate inhibition) [Mee 2005]; cinnamyl alcohol (competitive mechanism, substrate inhibition) [Mee 2005]; coniferyl alcohol (competitive mechanism, substrate inhibition) [Mee 2005]
KM in Helicobacter pylori: 0.005 mM for cinnamyl aldehyde (pH 7.5, 37°C, recombinant enzyme) [Mee 2005]; 0.008 mM for coniferyl aldehyde (pH 7.5, 37°C, recombinant enzyme) [Mee 2005]; 0.03 mM for benzaldehyde (pH 7.5, 37°C, recombinant enzyme) [Mee 2005]; 0.04 mM for acetaldehyde (pH 7.5, 37°C, recombinant enzyme) [Mee 2005]; 0.06 mM for NADP+ (pH 7.5, 37°C, recombinant enzyme, with benzyla alcohol) [Mee 2005]; 0.1 mM for cinnamyl alcohol (pH 7.5, 37°C, recombinant enzyme) [Mee 2005]; 0.11 mM for coniferyl alcohol (pH 7.5, 37°C, recombinant enzyme) [Mee 2005]; 0.15 mM for NADPH (pH 7.5, 37°C, recombinant enzyme, with acetaldehyde) [Mee 2005]; 0.41 mM for benzyl alcohol (pH 7.5, 37°C, recombinant enzyme) [Mee 2005]; 9 mM for butanol (pH 7.5, 37°C, recombinant enzyme) [Mee 2005]; 13 mM for Propanol (pH 7.5, 37°C, recombinant enzyme) [Mee 2005]; 31 mM for benzaldehyde (pH 7.5, 37°C, recombinant enzyme, dismutase reaction with NADP+) [Mee 2005]; 46 mM for ethanol (pH 7.5, 37°C, recombinant enzyme) [Mee 2005]
kcat in Helicobacter pylori: 2.3 s-1 for benzaldehyde (pH 7.5, 37°C, recombinant enzyme) [Mee 2005]; 2.5 s-1 for benzaldehyde (pH 7.5, 37°C, recombinant enzyme, dismutase reaction with NADP+) [Mee 2005]; 3.5 s-1 for coniferyl alcohol (pH 7.5, 37°C, recombinant enzyme) [Mee 2005]; 5.7 s-1 for butanol (pH 7.5, 37°C, recombinant enzyme) [Mee 2005]; 7.1 s-1 for ethanol (pH 7.5, 37°C, recombinant enzyme) [Mee 2005]; 7.7 s-1 for cinnamyl aldehyde (pH 7.5, 37°C, recombinant enzyme) [Mee 2005]; 8.4 s-1 for benzyl alcohol (pH 7.5, 37°C, recombinant enzyme) [Mee 2005]; 12.8 s-1 for Propanol (pH 7.5, 37°C, recombinant enzyme) [Mee 2005]; 13.3 s-1 for cinnamyl alcohol (pH 7.5, 37°C, recombinant enzyme) [Mee 2005]; 15.5 s-1 for NADP+ (pH 7.5, 37°C, recombinant enzyme, with benzyla alcohol) [Mee 2005]; 16.7 s-1 for acetaldehyde (pH 7.5, 37°C, recombinant enzyme) [Mee 2005]; 25.2 s-1 for NADPH (pH 7.5, 37°C, recombinant enzyme, with acetaldehyde) [Mee 2005]; 27.4 s-1 for coniferyl aldehyde (pH 7.5, 37°C, recombinant enzyme) [Mee 2005]
Localisation in Helicobacter pylori: cytosol (predominantly) [Mee 2005]
pH optimum in Helicobacter pylori: 7.5 (assay at) [Mee 2005]
Temperature optimum in Helicobacter pylori: 37 °C (assay at) [Mee 2005]
Storage in Helicobacter pylori: -20°C, purified recombinant His-tagged enzyme, 75 mM sodium phosphate, pH 7.5, 5 mM DTT, no loss of activity after 1 month [Mee 2005]
Crystal structure in Helicobacter pylori: in complex with NADP(H), to 2.18 A resolution. NADP(H) is bound through hydrophobic interactions within the well-conserved GXGGXG motif from residues Gly184 to Gly189 and the adenine ring is the syn-conformation and is sandwiched between the guanidino group of Arg208 and Thr244 side chains. The aromatic side chains of residues Phe114 and Tyr116 in the active site could bind aromatic aldehydes by stacking the aromatic head of the substrates [Seo 2012]
Cloning in Helicobacter pylori: gene CAD or HP1140 from strain 26995, cloning in Escherichia coli strain DH5alpha, and expression in strain BL21(DE3) as N-terminally His-tagged enzyme [Mee 2005]
Purification in Helicobacter pylori: recombinant His-tagged enzyme from Escherichia coli strain BL21(DE3) by nickel affinity chromatography [Mee 2005]
Names used in Helicobacter pylori: CAD [Mee 2005]; cinnamyl alcohol dehydrogenase [Mee 2005]

Protein in Hibiscus cannabinus: A0A0U1ZF25, cad (D9ZKR7) (A0A0U1ZF25: CAD2; cad (D9ZKR7): CAD1) [Choi 2016]
Natural substrates and products in Hibiscus cannabinus: cinnamaldehyde + NADPH + H+ -> cinnamyl alcohol + NADP+ [Choi 2016]; coniferyl aldehyde + NADPH + H+ <=> coniferyl alcohol + NADP+ [Choi 2016]; sinapyl aldehyde + NADPH + H+ <=> sinapyl alcohol + NADP+ [Choi 2016]
Substrates and products in Hibiscus cannabinus: coniferylaldehyde and sinapylaldehyde are the preferred substrates [Choi 2016]
Cofactors in Hibiscus cannabinus: NADP+ [Choi 2016]; NADPH [Choi 2016]; NADPH (NADPH binding sequence GXG(X)2G) [Choi 2016]
Metals and ions in Hibiscus cannabinus: Zn2+ (required) [Choi 2016]; Zn2+ (required, Zn1 binding sequence is GHE(X)2G(X)5G(X)2V located at amino acid residues 68-82, and Zn2 binding sequence GD(X)9,10C(X)2C(X)2(X)7C located at amino acid residues 88-114, structural zinc coordinated residue are Cys100, Cys103, Cys106, and Cys114) [Choi 2016]
KM in Hibiscus cannabinus: 0.01425 mM for cinnamaldehyde (pH 6.0, 30°C, recombinant enzyme) [Choi 2016]; 0.0282 mM for coniferyl aldehyde (pH 6.0, 30°C, recombinant enzyme) [Choi 2016]; 0.0471 mM for sinapyl aldehyde (pH 6.0, 30°C, recombinant enzyme) [Choi 2016]
kcat in Hibiscus cannabinus: 1437 s-1 for cinnamaldehyde (pH 6.0, 30°C, recombinant enzyme) [Choi 2016]; 7564 s-1 for coniferyl aldehyde (pH 6.0, 30°C, recombinant enzyme) [Choi 2016]; 9368 s-1 for sinapyl aldehyde (pH 6.0, 30°C, recombinant enzyme) [Choi 2016]
kcat/KM in Hibiscus cannabinus: 100800 mM-1 s-1 for cinnamaldehyde (pH 6.0, 30°C, recombinant enzyme) [Choi 2016]; 198900 mM-1 s-1 for sinapyl aldehyde (pH 6.0, 30°C, recombinant enzyme) [Choi 2016]; 268200 mM-1 s-1 for coniferyl aldehyde (pH 6.0, 30°C, recombinant enzyme) [Choi 2016]
Function in Hibiscus cannabinus: metabolism (enzyme CAD is involved in the lignin biosynthesis. CAD converts cinnamylaldehyde to cinnamyl alcohol in the final step of the monolignol biosynthesis pathway and is a key enzyme in the pathway. The monolignol biosynthesis is the first major step in lignin biosynthesis, and crosslinkage of monolignols by perocidases and laccases is the second major step) [Choi 2016]; lignin and sugar content and composition during stem development, overview [Choi 2016]
Expression in Hibiscus cannabinus: down-regulated (methyljasmonate, and drought stress suppress CAD1 expression) [Choi 2016]; down-regulated (wounding, methyljasmonate, and cold stress suppress CAD1 expression) [Choi 2016]; up-regulated (H2O2 and drought stress, and slightly also abscisic acid induce CAD1 expression) [Choi 2016]; up-regulated (wounding, cold, H2O2, salt, and drought stresses, salicylic acid, and abscisic acid induce CAD1 expression) [Choi 2016]
Localisation in Hibiscus cannabinus: cytoplasm (the enzyme contains no N-terminal targeting sequence) [Choi 2016]
Source tissue in Hibiscus cannabinus: flower [Choi 2016]; flower (highest CAD1 expression level in mature flowers) [Choi 2016]; leaf [Choi 2016]; CAD expression pattern during different developmental stages, overview. HcCAD2 expression level is always higher than the expression level of HcCAD1. High expression levels in early stages of stem development and in mature stage of flowers development [Choi 2016]; petiole [Choi 2016]; root [Choi 2016]; seedling [Choi 2016]; stem [Choi 2016]; stem (highest CAD2 expression level in stems) [Choi 2016]
Subunits in Hibiscus cannabinus: x * 38660, sequence calculation [Choi 2016]; enzyme structure analysis, overview [Choi 2016]
Molecular weight in Hibiscus cannabinus: 38660 Da [Choi 2016]
pH optimum in Hibiscus cannabinus: 6 (recombinant enzyme, aldehyde reduction) [Choi 2016]
pH range in Hibiscus cannabinus: 5.5-8.5 (activity range, the enzyme is completely inactive at pH 5.0 and pH 9.0, profile overview) [Choi 2016]
Temperature optimum in Hibiscus cannabinus: 30 °C (recombinant enzyme) [Choi 2016]
Temperature range in Hibiscus cannabinus: 18-60 °C (activity range, profile overview) [Choi 2016]
pI in Hibiscus cannabinus: 5.34 (sequence calculation) [Choi 2016]
Cloning in Hibiscus cannabinus: gene cad1, DNA and amino acid sequence determination and analysis, phylogenetic analysis and tree [Choi 2016]; gene cad2, DNA and amino acid sequence determination and analysis, phylogenetic analysis and tree, recombinant expression of His-tagged enzyme in Escherichia coli strain BL21 [Choi 2016]
Purification in Hibiscus cannabinus: recombinant His-tagged enzyme from Escherichia coli strain BL21 by nickel affinity chromatography [Choi 2016]
Names used in Hibiscus cannabinus: cinnamyl alcohol dehydrogenase [Choi 2016]; HcCAD1 [Choi 2016]; HcCAD2 [Choi 2016]

Protein in Carthamus tinctorius: U3TDQ6, U3TH11, U3TI46 (U3TDQ6: CAD3; U3TH11: CAD2; U3TI46: CAD1) [Ragamustari 2013]
Natural substrates and products in Carthamus tinctorius: cinnamaldehyde + NADPH + H+ <=> cinnamyl alcohol + NADP+ [Ragamustari 2013]; coniferyl aldehyde + NADPH + H+ <=> coniferyl alcohol + NADP+ [Ragamustari 2013]; sinapyl aldehyde + NADPH + H+ <=> sinapyl alcohol + NADP+ [Ragamustari 2013]
Cofactors in Carthamus tinctorius: NADP+ [Ragamustari 2013]; NADPH (the NADPH binding sequence is located at amino acid residues 188-193) [Ragamustari 2013]; NADPH (the NADPH binding sequence is located at amino acid residues 189-194) [Ragamustari 2013]; NADPH (the NADPH binding sequence is located at amino acid residues 191-196) [Ragamustari 2013]
Metals and ions in Carthamus tinctorius: Zn2+ (required, Zn1 binding sequence is located at amino acid residues 68-82, and Zn2 binding sequence is located at amino acid residues 88-113) [Ragamustari 2013]; Zn2+ (required, Zn1 binding sequence is located at amino acid residues 69-83, and Zn2 binding sequence is located at amino acid residues 89-114) [Ragamustari 2013]; Zn2+ (required, Zn1 binding sequence is located at amino acid residues 71-85, and Zn2 binding sequence is located at amino acid residues 91-116) [Ragamustari 2013]
Inhibitors (-) in Carthamus tinctorius: coniferyl aldehyde (competitve, a stronger inhibitor than sinapyl aldehyde; competitve, a stronger inhibitor than sinapyl aldehyde; competitve, a stronger inhibitor than sinapyl aldehyde) [Ragamustari 2013]; sinapyl aldehyde (competitve, a weaker inhibitor than coniferyl aldehyde; competitve, a weaker inhibitor than coniferyl aldehyde; competitve, a weaker inhibitor than coniferyl aldehyde) [Ragamustari 2013]
KM in Carthamus tinctorius: 0.0058 mM for sinapyl aldehyde (pH 6.5-7.5, 26°C, recombinant enzyme) [Ragamustari 2013]; 0.0068 mM for coniferyl aldehyde (pH 6.5-7.5, 26°C, recombinant enzyme) [Ragamustari 2013]; 0.024 mM for coniferyl aldehyde (pH 6.5-7.5, 30°C, recombinant enzyme) [Ragamustari 2013]; 0.026 mM for sinapyl aldehyde (pH 6.5-7.5, 30°C, recombinant enzyme) [Ragamustari 2013]; 0.032 mM for coniferyl aldehyde (pH 6.5-7.5, 30°C, recombinant enzyme) [Ragamustari 2013]; 0.055 mM for sinapyl aldehyde (pH 6.5-7.5, 30°C, recombinant enzyme) [Ragamustari 2013]
kcat in Carthamus tinctorius: 0.00098 s-1 for coniferyl aldehyde (pH 6.5-7.5, 30°C, recombinant enzyme) [Ragamustari 2013]; 0.00135 s-1 for sinapyl aldehyde (pH 6.5-7.5, 30°C, recombinant enzyme) [Ragamustari 2013]; 0.0053 s-1 for sinapyl aldehyde (pH 6.5-7.5, 26°C, recombinant enzyme) [Ragamustari 2013]; 0.0121 s-1 for coniferyl aldehyde (pH 6.5-7.5, 26°C, recombinant enzyme) [Ragamustari 2013]; 0.032 s-1 for coniferyl aldehyde (pH 6.5-7.5, 30°C, recombinant enzyme) [Ragamustari 2013]; 0.041 s-1 for sinapyl aldehyde (pH 6.5-7.5, 30°C, recombinant enzyme) [Ragamustari 2013]
kcat/KM in Carthamus tinctorius: 0.0245 mM-1 s-1 for sinapyl aldehyde (pH 6.5-7.5, 30°C, recombinant enzyme) [Ragamustari 2013]; 0.0306 mM-1 s-1 for coniferyl aldehyde (pH 6.5-7.5, 30°C, recombinant enzyme) [Ragamustari 2013]; 1.32 mM-1 s-1 for coniferyl aldehyde (pH 6.5-7.5, 30°C, recombinant enzyme) [Ragamustari 2013]; 1.58 mM-1 s-1 for sinapyl aldehyde (pH 6.5-7.5, 30°C, recombinant enzyme) [Ragamustari 2013]; 5.39 mM-1 s-1 for sinapyl aldehyde (pH 6.5-7.5, 26°C, recombinant enzyme) [Ragamustari 2013]; 10.62 mM-1 s-1 for coniferyl aldehyde (pH 6.5-7.5, 26°C, recombinant enzyme) [Ragamustari 2013]
Function in Carthamus tinctorius: enzyme structure modelling and molecular docking, substrate binding pocket structure, overview [Ragamustari 2013]
Source tissue in Carthamus tinctorius: seed (quantitative realtime PCR enzyme expression analysis during seed development, overview. CAD2 shows the highest expression level of all three CAD isozymes in Carthamus tinctorius) [Ragamustari 2013]; stem [Ragamustari 2013]; stem (low expression of CAD3 in stem) [Ragamustari 2013]
pH optimum in Carthamus tinctorius: 6.5-7.5 (assay at) [Ragamustari 2013]
Temperature optimum in Carthamus tinctorius: 26 °C (assay at) [Ragamustari 2013]; 30 °C (assay at) [Ragamustari 2013]
Cloning in Carthamus tinctorius: gene ctcad1, DNA and amino acid sequence determination and analysis, phylogenetic analysis and tree, quantitative realtime PCR enzyme expression analysis [Ragamustari 2013]; gene ctcad2, DNA and amino acid sequence determination and analysis, phylogenetic analysis and tree, quantitative realtime PCR enzyme expression analysis [Ragamustari 2013]; quantitative realtime PCR enzyme expression analysis during seed development, overview. CAD2 shows the highest expression level of all three CAD isozymes in Carthamus tinctorius [Ragamustari 2013]
Names used in Carthamus tinctorius: CAD [Ragamustari 2013]; cinnamyl alcohol dehydrogenase [Ragamustari 2013]; CtCAD1 [Ragamustari 2013]; CtCAD2 [Ragamustari 2013]; CtCAD3 [Ragamustari 2013]

Protein in Cucumis melo: studied in [Jin 2014]
Natural substrates and products in Cucumis melo: cinnamyl alcohol + NADP+ <=> cinnamaldehyde + NADPH + H+ [Jin 2014]
Cofactors in Cucumis melo: NADP+ [Jin 2014]; NADPH [Jin 2014]
Function in Cucumis melo: evolution (the phylogenetic tree reveals seven groups of CAD and melon CAD genes fall into four main groups. CmCAD1 and CmCAD2 belong to the bona fide CAD group, in which these CAD genes, as representative from angiosperms, are involved in lignin synthesis. Other CmCADs are distributed in group II, V and VII, respectively) [Jin 2014]; metabolism (cinnamyl alcohol dehydrogenase (CAD) is a key enzyme in lignin biosynthesis) [Jin 2014]; physiological function (cinnamyl alcohol dehydrogenase (CAD) catalyses the final step of the lignin biosynthesis, the conversion of cinnamyl aldehydes to alcohols, using NADPH as a cofactor. CAD2 may be involved in the lignin biosynthesis induced by both abiotic and biotic stresses and in tissue-specific developmental lignification through a CAD genes family network, and CmCAD2 is the main CAD enzymes for lignification of melon flesh) [Jin 2014]; physiological function (cinnamyl alcohol dehydrogenase (CAD) catalyses the final step of the lignin biosynthesis, the conversion of cinnamyl aldehydes to alcohols, using NADPH as a cofactor. CAD3 is involved in the lignin biosynthesis induced by both abiotic and biotic stresses and in tissue-specific developmental lignification through a CAD genes family network) [Jin 2014]; physiological function (cinnamyl alcohol dehydrogenase (CAD) catalyses the final step of the lignin biosynthesis, the conversion of cinnamyl aldehydes to alcohols, using NADPH as a cofactor. CmCAD1 is involved in the lignin biosynthesis induced by both abiotic and biotic stresses and in tissue-specific developmental lignification through a CAD genes family network) [Jin 2014]; physiological function (cinnamyl alcohol dehydrogenase (CAD) catalyses the final step of the lignin biosynthesis, the conversion of cinnamyl aldehydes to alcohols, using NADPH as a cofactor. CmCAD5 is involved in the lignin biosynthesis induced by both abiotic and biotic stresses and in tissue-specific developmental lignification through a CAD genes family network, CmCAD5 may also function in flower development) [Jin 2014]; physiological function (CmCAD4 may be a pseudogene) [Jin 2014]
Expression in Cucumis melo: up-regulated (ethylene induces the expression of CmCADs) [Jin 2014]
Localisation in Cucumis melo: cytoplasm (no typical signal peptides are found in all CmCADs, CmCAD proteins may locate in the cytoplasm) [Jin 2014]
Source tissue in Cucumis melo: flower [Jin 2014]; fruit [Jin 2014]; differential expression of CmCADs [Jin 2014]; differential expression of CmCADs, and CmCAD5 is expressed in different vegetative tissues except mature leaves, with the highest expression in flower, and CmCAD5 is strongly expressed in flesh during development [Jin 2014]; differential expression of CmCADs, CmCAD2 is strongly expressed in flesh during development [Jin 2014]
Subunits in Cucumis melo: x * 39200, about, sequence calculation [Jin 2014]; x * 38420, about, sequence calculation [Jin 2014]; x * 38870, about, sequence calculation [Jin 2014]; x * 39400, about, sequence calculation [Jin 2014]; x * 39620, about, sequence calculation [Jin 2014]
Molecular weight in Cucumis melo: 38420 Da (CmCAD4) [Jin 2014]; 38870 Da (CmCAD5) [Jin 2014]; 39200 Da (CmCAD1) [Jin 2014]; 39400 Da (CmCAD2) [Jin 2014]; 39620 Da (CmCAD3) [Jin 2014]
pI in Cucumis melo: 5.68 (sequence calculation) [Jin 2014]; 5.96 (sequence calculation) [Jin 2014]; 5.99 (sequence calculation) [Jin 2014]; 6.14 (sequence calculation) [Jin 2014]; 6.63 (sequence calculation) [Jin 2014]
Cloning in Cucumis melo: gene CAD1, DNA and amino acid sequence determination and analysis, genetic localization CM3.5_scaffold00038, intron-exon structure of melon CAD genes, promoter sequence analysis, phylogenetic analysis, semi-quantitative PCR and quantitative real-time PCR expression analysis [Jin 2014]; gene CAD2, DNA and amino acid sequence determination and analysis, genetic localization CM3.5_scaffold00034, intron-exon structure of melon CAD genes, promoter sequence analysis, phylogenetic analysis, semi-quantitative PCR and quantitative real time PCR expression analysis [Jin 2014]; gene CAD3, DNA and amino acid sequence determination and analysis, genetic localization CM3.5_scaffold01596, intron-exon structure of melon CAD genes, promoter sequence analysis, phylogenetic analysis, semi-quantitative PCR and quantitative real time PCR expression analysis [Jin 2014]; gene CAD4, DNA and amino acid sequence determination and analysis, genetic localization CM3.5_scaffold00005, intron-exon structure of melon CAD genes, promoter sequence analysis, phylogenetic analysis, semi-quantitative PCR and quantitative real time PCR expression analysis [Jin 2014]; gene CAD5, DNA and amino acid sequence determination and analysis, genetic localization CM3.5_scaffold00059, intron-exon structure of melon CAD genes, promoter sequence analysis, phylogenetic analysis, semi-quantitative PCR and quantitative real time PCR expression analysis [Jin 2014]
Names used in Cucumis melo: CAD [Jin 2014]; CAD1 [Jin 2014]; CAD2 [Jin 2014]; CAD3 [Jin 2014]; CAD4 [Jin 2014]; CAD5 [Jin 2014]; cinnamyl alcohol dehydrogenase [Jin 2014]

Protein in Linum usitatissimum: studied in [Mansell 1974]; CAD (Q1HGA8) (fragment) [Hano 2006]; CAD (Q1HGA8) [Preisner 2014]; CAD (Q1HGA8) (cultivar Nike) [Preisner 2018]
Natural substrates and products in Linum usitatissimum: the enzyme is involved in moolignol and lignan biosynthesis, phenolic compound spectrum in control and elicited cells, overview [Hano 2006]; cinnamyl alcohol + NADP+ <=> cinnamaldehyde + NADPH + H+ [Preisner 2014]; coniferyl alcohol + NADP+ <=> coniferyl aldehyde + NADPH + H+ [Preisner 2014]; p-coumaryl alcohol + NADP+ <=> p-coumaryl aldehyde + NADPH + H+ [Preisner 2014]; sinapyl alcohol + NADP+ <=> sinapyl aldehyde + NADPH + H+ [Preisner 2014]
Cofactors in Linum usitatissimum: NADP+ [Preisner 2014]; NADPH [Preisner 2014, Preisner 2018]
Activators (+) in Linum usitatissimum: the enzyme is induced in suspended cell by elicitors from Fusarium oxysporum and Botrytis cinerea, overview [Hano 2006]
Specific activity in Linum usitatissimum: overview [Mansell 1974]
Function in Linum usitatissimum: evolution (flax CAD belongs to the bona-fide CAD family, phylogenetic analysis) [Preisner 2014]; malfunction (CAD downregulation does not disturb at all or has only slight effect on flax plants' development in vivo, while the resistance against flax major pathogen Fusarium oxysporum decreases slightly. The modification positively affects fibre possessing, it results in more uniform retting) [Preisner 2014]; metabolism (cinnamyl alcohol dehydrogenase is a key enzyme in the lignin biosynthesis, lignin biosynthesis pathway within the phenylpropanoid route, overview) [Preisner 2014]; physiological function (isoforms CAD1 and 2 take part in the lignification of maturing stem and in the response to cold and drought stress) [Preisner 2018]
Expression in Linum usitatissimum: down-regulated (drought stress causes 25% decrease in the transcript level of isoforms CAD3 in leaves, CAD4 in stems and CAD8 in roots. A reduced level of transcript is observed for isoforms CAD7 and CAD8 under cold stress (10°C). 25% or more reduction in the transcript level is observed after inoculation with Fusarium oxysporum sp. linii for isoform CAD6 and 8 in leaves, CAD4 in stems (66% decrease) and CAD6 (43% decrease) in roots. In stems and roots of plants 4 days after inoculation the silencing of isoform CAD expression is stronger, around 40% or more for: CAD1A and B, CAD4 and CAD5 in stems, CAD1A, LuCAD8, LuCAD4, LuCAD6 and LuCAD7) [Preisner 2018]; up-regulated (drought stress causes general increase in the transcript level of nearly all enzyme isoforms in all tissues in comparison to the control. The highest increase in the expression, around 2fold that of the control, is observed for isoforms CAD1A, CAD2, CAD5, CAD6 and CAD8 both in leaves and stems. In leaves, the increase in the mRNA level is observed for all enzyme isoforms under cold stress (10°C). The highest transcript accumulation was observed for CAD1B (5fold), CAD1A (4fold) and CAD2 (2fold). In stems, cold induces the expression of CAD1B and CAD1A (2fold) In roots, an increase in the expression of enzyme is observed for CAD5 (5times the control level) and CAD1B (3fold). UV radiation treatment causes increased expression of all analyzed isoforms in leaves, 21-69% more than in the control. Four days after inoculation with Fusarium oxysporum sp. linii, isoform CAD1A shows the highest increase of expression (over 30% more than the control). Also, the induction isoform CAD expression is observed in roots 24 h after inoculation (CAD1B and CAD5) and in stems 96 h after inoculation, where the mRNA level of isoform CAD2 increases 3fold, CAD6 6fold and CAD7 5fold) [Preisner 2018]
Localisation in Linum usitatissimum: cell wall [Preisner 2014]; cytoplasm [Preisner 2018]
Source tissue in Linum usitatissimum: cell suspension culture [Hano 2006]; stem [Preisner 2014]; leaf (highest expression of isoforms CAD3, CAD5, CAD6 and CAD8) [Preisner 2018]; seedling (highest expression of isoforms CAD2 and CAD6) [Preisner 2018]; stem (highest expression of isoform CAD4) [Preisner 2018]
Variants in Linum usitatissimum: CAD down-regulation does not lead to the accumulation of lignin precursors, evaluated composition and properties of flax fibre from plants with silenced CAD gene. CAD downregulation does not disturb at all or has only slight effect on flax plants' development in vivo, while the resistance against flax major pathogen Fusarium oxysporum decreases slightly. The modification positively affects fibre possessing, it results in more uniform retting. Even if the overall retting time is not shortened, CAD straw is colonized by microorganisms much quicker, and the pectin degradation enzymes act effectively from the very beginning of the retting. The process of retting in the transgenic straw is more uniform, which might contribute to an improvement in the fibre quality [Preisner 2014]
Cloning in Linum usitatissimum: partial DNA and amino acid sequence determination and analysis [Hano 2006]; gene CAD, phylogenetic analysis and tree [Preisner 2014]
Application in Linum usitatissimum: CAD is a useful tool to improve lignin digestibility and/or to lower the lignin levels in plants. Enzyme knockout modification targeted directly to block lignin synthesis causes not only reduced lignin level in fibre, but also affects amount and organization of cellulose and pectin. The process of retting in the transgenic straw is more uniform, which might contribute to an improvement in the fibre quality. Such plants can be successfully cultivated in a field [Preisner 2014]
Names used in Linum usitatissimum: CAD [Hano 2006, Preisner 2014]; cinnamyl alcohol dehydrogenase [Hano 2006, Preisner 2014, Preisner 2018]; CAD1 (isoform) [Preisner 2018]; CAD2 (isoform) [Preisner 2018]; CAD3 (isoform) [Preisner 2018]; CAD4 (isoform) [Preisner 2018]; CAD5 (isoform) [Preisner 2018]; CAD6 (isoform) [Preisner 2018]; CAD8 (isoform) [Preisner 2018]

Protein in Brachypodium distachyon: CAD5 (I1HY48) [Trabucco 2013]; studied in [Bouvier D'Yvoire 2013]
Natural substrates and products in Brachypodium distachyon: cinnamyl alcohol + NADP+ <=> cinnamaldehyde + NADPH + H+ [Trabucco 2013]
Cofactors in Brachypodium distachyon: the enzyme has a highly conserved Rossmann fold NAD(P)H/NAD(P)+ binding domain [Trabucco 2013]; NADP+ [Trabucco 2013]; NADPH [Trabucco 2013]; NADPH (highly conserved glycine-rich NADPH binding site GLGGVG) [Bouvier D'Yvoire 2013]
Metals and ions in Brachypodium distachyon: Zn2+ (required, the enzyme contains the Zn-1 binding domain motif GHE(X)2G(X)5G(X)2V and the conserved Zn-1 catalytic residues C47, H69, and C163) [Trabucco 2013]
Function in Brachypodium distachyon: evolution (CAD tends to exist in multi-gene families with one gene being primarily responsible for lignin biosynthesis. The BdCAD family consists of Bradi3g06480 (BdCAD1), Bradi3g17920 (BdCAD2), Bradi3g22980 (BdCAD3), Bradi4g29770 (BdCAD4), Bradi4g29780 (BdCAD5), Bradi5g04130 (BdCAD6), and Bradi5g21550 (BdCAD7)) [Trabucco 2013]; malfunction (transgenic silencing of BdCAD1 causes altered flowering time and increases stem count and weight. Downregulation of BdCAD1 causes a leaf brown midrib phenotype. While acetyl bromide soluble lignin measurements are equivalent in BdCAD1 downregulated and control plants, histochemical staining and thioacidolysis indicate a decrease in lignin syringyl units and reduced syringyl/guaiacyl ratio in the transgenic plants. The perturbed enzyme results in greater stem biomass yield and bioconversion efficiency) [Trabucco 2013]; metabolism (cinnamyl alcohol dehydrogenase and caffeic acid O-methyltransferase catalyze key steps in the pathway of lignin monomer biosynthesis) [Trabucco 2013]; only BdCAD1 contains both active substrate binding residues, W119 and F298, which determine specificity for aromatic alcohols, and the conserved S212 residue that determines NADP(H) binding at that position [Trabucco 2013]; physiological function (cinnamyl-alcohol dehydrogenase functions in one of the final steps of monolignol biosynthesis that catalyzes the reduction of cinnamyl aldehyde to cinnamyl alcohol prior to polymerization into the lignin polymer. It appears that BdCAD1 (Bradi3g06480) contains the conserved functional and structural features of a medium chain dehydrogenase/reductase specific to enzymes involved in lignin biosynthesis in secondary cell walls) [Trabucco 2013]; malfunction (in CAD1 mutants Bd4179 and Bd7591, the mature stems displaye reduced CAD activity and lower lignin content. Their lignins are enriched in 8-O-4- and 4-O-5-coupled sinapaldehyde units, as well as resistant inter-unit bonds and free phenolic groups. By contrast, there is no increase in coniferaldehyde end groups. Saccharification assays reveal that Bd4179 and Bd7591 lines are more susceptible to enzymatic hydrolysis than wild-type plants. The Bdcad1 alleles are responsible for the reddish-brown phenotype, overview. Wild-type BdCAD1 rescues the altered lignin profile of Arabidopsis and Brachypodium CAD mutants. Saccharification yields are improved in Bdcad1 mutant lines but biomass yield is not compromised) [Bouvier D'Yvoire 2013]
Function in Brachypodium distachyon: physiological function (involvement of BdCAD1 in lignification. Wild-type BdCAD1 rescues the altered lignin profile of Arabidopsis and Brachypodium CAD mutants) [Bouvier D'Yvoire 2013]
Localisation in Brachypodium distachyon: cell wall [Trabucco 2013]
Source tissue in Brachypodium distachyon: leaf (low enzyme level) [Trabucco 2013]; root [Trabucco 2013]; stem (highly expressed in developing stem. Of the seven CAD genes identified in Brachypodium distachyon, BdCAD1 expression is greatest in stem tissue, exhibiting 10fold higher transcript level than any of the other seven BdCAD genes) [Trabucco 2013]; internode [Bouvier D'Yvoire 2013]; leaf (sheaths and leaf blades) [Bouvier D'Yvoire 2013]; quantitative RT-PCR expression analysis, in the Bd4179 mutant, only internodes and peduncles show detectable activity [Bouvier D'Yvoire 2013]; node [Bouvier D'Yvoire 2013]; peduncle (young) [Bouvier D'Yvoire 2013]; spikelet (young) [Bouvier D'Yvoire 2013]
Variants in Brachypodium distachyon: BdCAD1 targeted silencing via highly specific artificial microRNA, Transgenic growth and developmental phenotype, overview. Downregulation of BdCAD1 is associated with a significant decrease in S units and a slight yet not statistically significant increase in G units, resulting in a reduced S/G ratio in lignin composition [Trabucco 2013]; G575A/G192D (the nucleotide substitution G575A occurs in BdCAD1 of the Bd4179 line, and consequently induces the G192D change in the highly conserved glycine-rich NADPH binding site GLGGVG) [Bouvier D'Yvoire 2013]; screening of a chemically induced population of Brachypodium mutants (Bd21-3 background) for red culm coloration and identification of two mutants, Bd4179 and Bd7591, with mutations in the BdCAD1 gene. The amount of sinapic acid ester-linked to cell walls is measured for in the lignin-related CAD grass mutants. Functional complementation of the Bd4179 mutant with the wild-type BdCAD1 allele restores the wild-type phenotype and lignification. The Bdcad1 alleles are responsible for the reddish-brown phenotype [Bouvier D'Yvoire 2013]
Cloning in Brachypodium distachyon: gene CAD5 or Bradi3g06480, sequence comparisons of the CAD family enzymes from different species, phylogenetic tree [Trabucco 2013]; gene BdCAD1, DNA and amino acid sequence determination of wild-type and mutant genes, genotyping, phylogenetic analysis and tree, quantitative RT-PCR expression analysis, functional complementation of the cad1 Bd4179 mutant with the wild-type BdCAD1 allele [Bouvier D'Yvoire 2013]
Names used in Brachypodium distachyon: BdCAD1 [Trabucco 2013, Bouvier D'Yvoire 2013]; Bradi3g06480 [Trabucco 2013]; CAD [Trabucco 2013, Bouvier D'Yvoire 2013]; CAD5 [Trabucco 2013]; cinnamyl alcohol dehydrogenase [Trabucco 2013, Bouvier D'Yvoire 2013]; cinnamyl alcohol dehydrogenase 1 [Bouvier D'Yvoire 2013]

References:
[Mansell 1974] Mansell, R.L.; Gross, G.G.; Stöckigt, J.; Franke, H.; Zenk, M.H. Purification and properties of cinnamyl alcohol dehydrogenase from higher plants involved in lignin biosynthesis (1974), Phytochemistry, 13, 2427-2435.
[Mee 2005] Mee, B.; Kelleher, D.; Frias, J.; Malone, R.; Tipton, K.F.; Henehan, G.T.; Windle, H.J. Characterization of cinnamyl alcohol dehydrogenase of Helicobacter pylori. An aldehyde dismutating enzyme (2005), FEBS J., 272, 1255-1264.
[Hano 2006] Hano, C.; Addi, M.; Bensaddek, L.; Cronier, D.; Baltora-Rosset, S.; Doussot, J.; Maury, S.; Mesnard, F.; Chabbert, B.; Hawkins, S.; Laine, E.; Lamblin, F. Differential accumulation of monolignol-derived compounds in elicited flax (Linum usitatissimum) cell suspension cultures (2006), Planta, 223, 975-989.
[Seo 2012] Seo, K.H.; Zhuang, N.; Chen, C.; Song, J.Y.; Kang, H.L.; Rhee, K.H.; Lee, K.H. Unusual NADPH conformation in the crystal structure of a cinnamyl alcohol dehydrogenase from Helicobacter pylori in complex with NADP(H) and substrate docking analysis (2012), FEBS Lett., 586, 337-343.
[Trabucco 2013] Trabucco, G.M.; Matos, D.A.; Lee, S.J.; Saathoff, A.J.; Priest, H.D.; Mockler, T.C.; Sarath, G.; Hazen, S.P. Functional characterization of cinnamyl alcohol dehydrogenase and caffeic acid O-methyltransferase in Brachypodium distachyon (2013), BMC Biotechnol., 13, 61.
[Choi 2016] Choi, B.; Chung, J.; Bae, H.; Bae, I.; Park, S.; Bae, H. Functional characterization of cinnamyl alcohol dehydrogenase during developmental stages and under various stress conditions in kenaf (Hibiscus cannabinus L.) (2016), BioResources, 11, 105-125.
[Preisner 2014] Preisner, M.; Kulma, A.; Zebrowski, J.; Dyminska, L.; Hanuza, J.; Arendt, M.; Starzycki, M.; Szopa, J. Manipulating cinnamyl alcohol dehydrogenase (CAD) expression in flax affects fibre composition and properties (2014), BMC Plant Biol., 14, 50.
[Ragamustari 2013] Ragamustari, S.; Shiraiwa, N.; Hattori, T.; Nakatsubo, T.; Suzuki, S.; Umezawa, T. Characterization of three cinnamyl alcohol dehydrogenases from Carthamus tinctorius (2013), Plant Biotechnol., 30, 315-326.
[Bouvier D'Yvoire 2013] Bouvier D'Yvoire, M.; Bouchabke-Coussa, O.; Voorend, W.; Antelme, S.; Cezard, L.; Legee, F.; Lebris, P.; Legay, S.; Whitehead, C.; McQueen-Mason, S.; Gomez, L.; Jouanin, L.; Lapierre, C.; Sibout, R. Disrupting the cinnamyl alcohol dehydrogenase 1 gene (BdCAD1) leads to altered lignification and improved saccharification in Brachypodium distachyon (2013), Plant J., 73, 496-508.
[Jin 2014] Jin, Y.; Zhang, C.; Liu, W.; Qi, H.; Chen, H.; Cao, S. The cinnamyl alcohol dehydrogenase gene family in melon (Cucumis melo L.): bioinformatic analysis and expression patterns (2014), PLoS ONE, 9, e101730.
[Preisner 2018] Preisner, M.; Wojtasik, W.; Kostyn, K.; Boba, A.; Czuj, T.; Szopa, J.; Kulma, A. The cinnamyl alcohol dehydrogenase family in flax Differentiation during plant growth and under stress conditions (2018), J. Plant Physiol., 221, 132-143 .